# ERVK-24
Organism: Homo sapiens

Complexes listed under this subunit:
- ERVK-24 x9 [PDB; PDB:6ssm, PDB:6ssl, PDB:6ssk]